References for The Drosophila Diamond functioning with Dynactin/Dynein (DDDD) Family (TC 9.B.455)

Zhao, H., L. Shi, Z. Li, R. Kong, L. Jia, S. Lu, J.H. Wang, M.Q. Dong, X. Guo, and Z. Li. (2023). Diamond controls epithelial polarity through the dynactin-dynein complex. Traffic. [Epub: Ahead of Print]